Causal activity model. Organism: Danio rerio.

1. activity of mms22l [PMID 41446536]
   is causally upstream of or within erythrocyte development [PMID 41446536]

2. activity of cdan1 [PMID 41446536]
   is causally upstream of or within erythrocyte development [PMID 41446536]

Gene products: cdan1, mms22l

Model: Erythrocyte development enabled by mms22l and cdan1 Drer